Ligand: KLRK1
Organism: Homo sapiens
Protein name: NKG2-D type II integral membrane protein

Receptors in cell-cell communication lists:
- ULBP2 (UL16-binding protein 2): listed by Cellinker (via LIANA), HPMR (via LIANA); most lists have ligand and receptor the other way round
- MICB (MHC class I polypeptide-related sequence B): listed by Cellinker (via LIANA); most lists have ligand and receptor the other way round
- RAET1E (Retinoic acid early transcript 1E): listed by Cellinker (via LIANA); most lists have ligand and receptor the other way round
- RAET1G (UL-16 binding protein 5): listed by Cellinker (via LIANA); most lists have ligand and receptor the other way round
- RAET1L (UL16-binding protein 6): listed by Cellinker (via LIANA); most lists have ligand and receptor the other way round